Text mining of the figure suggests these Homo sapiens genes: PRKAG2, PIK3R5, PRKAB1, PIK3R6, PRKAA2, PRKAB2, IRS1, IRS2, PRKAG1, PRKAA1, PIK3CA, PIK3CB, PRKAG3, PIK3CG, KRAS, SLC2A1, NRAS, ADIPOQ, SLC2A4, PIK3R3, HRAS, PIK3R4, PIK3CD

Caption: Working model to explain the antidiabetic effect of ADV36. Overall, data from suggest that, in adipose tissue, skeletal muscle, and liver of mice, ADV36 downregulates insulin signaling yet upregulates the Ras-PI3K pathway, which upregulates Glut1 and Glut4 in skeletal muscle and adipose tissue and downregulates Glut2 in liver. Furthermore, ADV36 increases adiponectin, which may activate AMPK. Collectively, this leads to greater glucose uptake by adipose tissue and skeletal muscle and reduces hepatic glucose release, which may contribute to ADV36-induced improvement in systemic glycemic control[]. Modified from Krishnapuram et al[].
Paper: ADV36 adipogenic adenovirus in human liver disease. Francesca M Trovato, et al. World J Gastroenterol. 2014 Oct 28;20(40):14706-14716. PMC4209536, F7
Pathway figure: Working model to explain the antidiabetic effect of ADV36
